SynGO synapse annotation of Mkln1
GO-CAM causal activity model. Organism: Mus musculus.
Rationale: Figure 1: muskelin (MKLN1) is partially localized to the postsynaptic sites of inhibitory synapses (but also at e.g. nonsynaptic intracellular vesicles) and can interact with GABAARα1 (GABRA1). Figure 3: Muskelin depletion causes increased GABAARα1 surface levels with accumulation at extrasynaptic sites. Figure 4: Muskelin-myosinVI (MYO6) interactions facilitate F-actin dependent GABAARα1 internalization in WT but not in muskelin and myosinVI mutant mice. Figure 6: Dynein-driven, retrograde transport complex containing muskelin and GABAAR α1. Figure 7: Muskelin is co-localized with GABAARα1 at (late) endosomes and facilitates degradation of GABAARα1. Authors summarize: "our data demonstrate that muskelin acts as a dual component with common functions in two subsequent internalization and degradation steps involving different cytoskeletal elements and motor proteins (Figure 8).". Experimental description: suppl. M&M: "Electron Microscopy - Preembedding immunohistochemistry: mice were anaesthetized and perfused with ..." antibody: guinea pig anti Muskelin (Tagnaouti et al., 2007, PMID:17474996)
Gene products: Mkln1

Annotated activities:
1. activity of Mkln1 [cell fractionation, cell-based assay, confocal microscopy, direct assay, electron microscopy, immunodetection assay, knockout, over expression analysis, qualitative western immunoblotting: PMID 21482357]
   part of: neurotransmitter receptor transport postsynaptic membrane to endosome (occurs in GABA-ergic synapse (part of hippocampal formation)) [PMID 21482357]